Reaction: L-gamma-Glutamyl-L-alpha-aminobutyrate + glycine + ATP = gamma-L-Glutamyl-L-alpha-aminobutyryl-glycine + ADP + phosphate
Not balanced or not checked.

The same reaction in each source database:
- SABIO-RK: ATP + Glycine + L-gamma-Glutamyl-L-alpha-aminobutyrate = ADP + Phosphate + gamma-L-Glutamyl-L-alpha-aminobutyryl-glycine

Names: glutathione synthase
EC numbers: 6.3.2.3 (glutathione synthase)
Source identifiers: SABIO-RK 7308
MetaNetX MNXR133360
